MNXR180458: Aspartate Semialdehyde Dehydrogenase

Reaction: Asparatate Semialdehyde (MNXM491632) + NADP(+) (MNXM5) + phosphate (MNXM9) = Aspartyl-4-phosphate (MNXM491633) + NADPH (MNXM738702)
Not balanced or not checked.
Compounds:
- Asparatate Semialdehyde (MNXM491632; seedM:cpd29973)
- NADP(+) (MNXM5; chebi:58349), C21H25N7O17P3, charge -3, SMILES NC(=O)C1=CC=C[N+]([C@@H]2O[C@H](COP(=O)([O-])OP(=O)([O-])OC[C@H]3O[C@@H](N4C=NC5=C4N=CN=C5N)[C@H](OP(=O)([O-])[O-])[C@@H]3O)[C@@H](O)[C@H]2O)=C1
- phosphate (MNXM9; chebi:43474), HO4P, charge -2, SMILES [H]OP(=O)([O-])[O-]
- Aspartyl-4-phosphate (MNXM491633; seedM:cpd29967)
- NADPH (MNXM738702; chebi:57783), C21H26N7O17P3, charge -4, SMILES NC(=O)C1=CN([C@@H]2O[C@H](COP(=O)([O-])OP(=O)([O-])OC[C@H]3O[C@@H](N4C=NC5=C4N=CN=C5N)[C@H](OP(=O)([O-])[O-])[C@@H]3O)[C@@H](O)[C@H]2O)C=CC1
EC numbers: 1.2.1.11 (aspartate-semialdehyde dehydrogenase)

The same reaction in each source database:
- ModelSEED rxn33956 (Aspartate Semialdehyde Dehydrogenase; JM_Cre_289): NADPH + Aspartyl-4-phosphate = NADP + Phosphate + Asparatate Semialdehyde
